hexadecanoate(out) + ATP(in) + CoA(in) + H(+)(out) = hexadecanoyl-CoA(in) + AMP(in) + diphosphate(in) + H(+)(in)
Rhea reaction RHEA:51716

Left side:
- hexadecanoate (outside): CHEBI:7896; formula C16H31O2, charge -1; SMILES CCCCCCCCCCCCCCCC(=O)[O-]
- ATP [ATP(4−)] (inside): CHEBI:30616; formula C10H12N5O13P3, charge -4; SMILES Nc1ncnc2c1ncn2[C@@H]1O[C@H](COP(=O)([O-])OP(=O)([O-])OP(=O)([O-])[O-])[C@@H](O)[C@H]1O
- CoA [coenzyme A(4−)] (inside): CHEBI:57287; formula C21H32N7O16P3S, charge -4; SMILES CC(C)(COP(=O)([O-])OP(=O)([O-])OC[C@H]1O[C@@H](n2cnc3c(N)ncnc32)[C@H](O)[C@@H]1OP(=O)([O-])[O-])[C@@H](O)C(=O)NCCC(=O)NCCS
- H(+) [hydron] (outside): CHEBI:15378; formula H, charge 1; SMILES [H+]
Right side:
- hexadecanoyl-CoA [palmitoyl-CoA(4−)] (inside): CHEBI:57379; formula C37H62N7O17P3S, charge -4; SMILES CCCCCCCCCCCCCCCC(=O)SCCNC(=O)CCNC(=O)[C@H](O)C(C)(C)COP(=O)([O-])OP(=O)([O-])OC[C@H]1O[C@@H](n2cnc3c(N)ncnc32)[C@H](O)[C@@H]1OP(=O)([O-])[O-]
- AMP [adenosine 5'-monophosphate(2−)] (inside): CHEBI:456215; formula C10H12N5O7P, charge -2; SMILES Nc1ncnc2c1ncn2[C@@H]1O[C@H](COP(=O)([O-])[O-])[C@@H](O)[C@H]1O
- diphosphate [diphosphate(3−)] (inside): CHEBI:33019; formula HO7P2, charge -3; SMILES O=P([O-])([O-])OP(=O)([O-])O
- H(+) [hydron] (inside): CHEBI:15378; formula H, charge 1; SMILES [H+]
Reaction SMILES (left to right): CCCCCCCCCCCCCCCC(=O)[O-].NC1=NC=NC2=C1N=CN2[C@@H]1O[C@H](COP(=O)([O-])OP(=O)([O-])OP(=O)([O-])[O-])[C@@H](O)[C@H]1O.CC(C)(COP(=O)([O-])OP(=O)([O-])OC[C@H]1O[C@@H](N2C=NC3=C2N=CN=C3N)[C@H](O)[C@@H]1OP(=O)([O-])[O-])[C@@H](O)C(=O)NCCC(=O)NCCS.[H+]>>CCCCCCCCCCCCCCCC(=O)SCCNC(=O)CCNC(=O)[C@H](O)C(C)(C)COP(=O)([O-])OP(=O)([O-])OC[C@H]1O[C@@H](N2C=NC3=C2N=CN=C3N)[C@H](O)[C@@H]1OP(=O)([O-])[O-].NC1=NC=NC2=C1N=CN2[C@@H]1O[C@H](COP(=O)([O-])[O-])[C@@H](O)[C@H]1O.O=P([O-])([O-])OP(=O)([O-])O.[H+]
Status: approved, transport across a membrane, chemically balanced.
Specific form of: a fatty acid(out) + ATP(in) + CoA(in) + H(+)(out) = a fatty acyl-CoA(in) + AMP(in) + diphosphate(in) + H(+)(in) (RHEA:51580)
